A compound

[Reactions]
  this compound <=> 2-Arylpropionate + CO2 (R05173, EC 4.1.1.76)

This compound is 2-Aryl-2-methylmalonate.
KEGG compound C06388
